Triosephosphate isomerase (TPI1, YDR050C, UniProt P00942); also called TIM, Triose-phosphate isomerase

Organism: Saccharomyces cerevisiae S288C
EC: 5.3.1.1
General function: Involved in catalytic activity
Specific function: D-glyceraldehyde 3-phosphate = glycerone phosphate

Pathways:
Glycolysis I (PW002386); Inositol phosphate metabolism (PW002495); Fructose and mannose metabolism (ec00051); Glycolysis / Gluconeogenesis (ec00010); Inositol phosphate metabolism (ec00562)

Reactions:
Dihydroxyacetone phosphate <=> D-Glyceraldehyde 3-phosphate

Metabolites:
D-Glyceraldehyde 3-phosphate; Dihydroxyacetone phosphate

Gene Ontology:
Function: isomerase activity; intramolecular oxidoreductase activity; intramolecular oxidoreductase activity, interconverting aldoses and ketoses; triose-phosphate isomerase activity; catalytic activity
Process: metabolic process

References:
PMID 6759603, PMID 9169867, PMID 17322287, PMID 7005233, PMID 7895733, PMID 14562106, PMID 17287358, PMID 18407956, PMID 2204417, PMID 2204418, PMID 1569570, PMID 3331346, PMID 12509510